Tiocarlide (INN)
KEGG drug D07246

## Properties
Formula: C23H32N2O2S
Exact mass: 400.2184
Mol weight: 400.58

## Efficacy
Antibacterial (tuberculostatic)

## Class
Antibacterial
DG01966  Antitubercular
DG01788  Thiocarbamide derivative

## Classification
Anatomical Therapeutic Chemical (ATC) classification > J ANTIINFECTIVES FOR SYSTEMIC USE > J04 ANTIMYCOBACTERIALS > J04A DRUGS FOR TREATMENT OF TUBERCULOSIS > J04AD Thiocarbamide derivatives > J04AD02 Tiocarlide
Drug groups > Antibacterial > DG01966  Antitubercular > DG01788  Thiocarbamide derivative

## Comment
Thiocarbamide derivative
ATC code: J04AD02

## Cross-references
CAS: 910-86-1
PubChem: 51091584
LigandBox: D07246
NIKKAJI: J9.470F
